Oxidative phosphorylation in Yarrowia lipolytica (strain CLIB 122 / E 150) (Yeast) (Candida lipolytica)

Class: Energy metabolism

Member: Cytochrome c oxidase subunit 1, gene COX1, UniProt Q9B6E7, EC 7.1.1.9
  4 Fe(II)-[cytochrome c] + O2 + 8 H(+)(in) => 4 Fe(III)-[cytochrome c] + 2 H2O + 4 H(+)(out) [RHEA:11436]
  Cofactors: heme, Cu cation
  Location: Mitochondrion inner membrane; Multi-pass membrane protein
  Evidence for the pathway: by similarity
